SynGO synapse annotation of Slc2a4
GO-CAM causal activity model. Organism: Rattus norvegicus.
Rationale: tagged versions of GLUT4 are shown to translocate to the presynaptic plasma membrane during electrical activity. Preventing this from happening (by genetic ablation of GLUT4) blocks synaptic vesicle endocytosis in a way that is almost identical to simply removing extracellular glucose. The defect in vesicle endocytosis can be rescued by re-expressing intact GLUT4 in the KD neurons but not by re-expressing a mutant GLUT4 that can not transport glucose. Experimental description: Hippocampal CA1-CA3 neurons were isolated from 1- to 3-day-old rats of mixed gender

Annotated activities:
1. activity of Slc2a4 [PMID 28111082]
   part of: regulation of synaptic vesicle budding from presynaptic endocytic zone membrane (occurs in hippocampal formation) [PMID 28111082]

Gene products: Slc2a4